Text mining of the figure suggests these Mus musculus genes: Pd, H2, H20

Caption: Synthesis of Inositol 1,4,5-Triphosphate Derivatives.
Paper: Recent Syntheses of PI3K/Akt/mTOR Signaling Pathway Inhibitors. Mark E. Welker, et al. Bioorg Med Chem. ;21(14):4063-4091. PMC3711139, F78
Pathway figure: Synthesis of Inositol 1,4,5-Triphosphate Derivatives
